Pathway studio network analysis of PLA2R1 and PLA2R1 promoter methylation in breast cancer
Clinical Significance of Expression Changes and Promoter Methylation of PLA2R1 in Tissues of Breast Cancer Patients. Noha Mitwally, et al. Int J Mol Sci. 2020 Aug;21(15):5453. PMC7432085, F5

Pathway studio network analysis of PLA2R1 and PLA2R1 promoter methylation in breast cancer []. The created biological network demonstrated that PLA2R1 was involved in several vital biological processes of breast cancer, which included triggering DNA damage, carcinogenesis, cell death and cell differentiation.

Candidate Homo sapiens genes, from OCR of the figure and alias matching: MYC, JAK2, ESRRA
